Pathway figure: A proposed model of interaction between CgCDPK and CgbHLH001 in CDPK signaling pathway in response to abiotic stresses
Paper: The bHLH transcription factor CgbHLH001 is a potential interaction partner of CDPK in halophyte Chenopodium glaucum. Juan Wang, et al. Sci Rep. 2017;7:8441. PMC5559460, F10

Caption: A proposed model of interaction between CgCDPK and CgbHLH001 in CDPK signaling pathway in response to abiotic stresses. The reported interactions between CDPKs and transcription factors or related proteins are shown in solid lines; the suggested interaction between CgCDPK and CgbHLH001 is present in green dashed or solid line. Salt and drought trigger the osmotic stress and ABA synthesis to activate CDPKs, which in turn activate other TFs or function proteins and finally regulate gene expression, water transport, stomatal closure or abiotic stress tolerance. The homologs in Arabidopsis (shorted as At), Mesembryanthemum crystallinum (Mc), Spinacia oleracea (So) and Chenopodium glaucum (Cg) are shown.
